Pathway figure: Constitutively Active Androgen Receptor in Hepatocellular Carcinoma
Paper: Constitutively Active Androgen Receptor in Hepatocellular Carcinoma. Emma J. Montgomery, et al. Int J Mol Sci. 2022 Nov;23(22):13768. PMC9699340, F3
Candidate Homo sapiens genes, from OCR of the figure and alias matching: AR, CTNNB1, FKBP5, PHLPP1, GSK3B, TSC2
Candidate Mus musculus genes, from OCR of the figure and alias matching: Ar, Ctnnb1, Fkbp5, Phlpp1, Gsk3b, Tsc2

Caption: Map of mechanisms of inducing AR expression in HCC showing linkages to mTOR, lipogenesis, and CCRK-mediated signaling. The splice variants shown demonstrate a non-androgen-mediated pathway of AR signaling, however, the effects of AR-SV signaling may not be directly in line with AR-FL signaling and further study is warranted to elucidate the impacts of AR-SVs on these pathways. (A) mTORC1 interacts with AR by both inhibiting AR degradation and upregulating AR activity. (B) AR-FL target gene FKBP5 scaffolds onto PHLPP1, an AKT phosphatase, to inhibit AKT phosphorylation by extension mTORC1 activity forming a feedback loop. (C) mTORC1 upregulates AR activity by phosphorylating AR at serine 96. (D) Specific DAGs from lipogenesis can increase Akt activity through binding at an unknown effector protein leading to increased AKT -mediated AR activity. (E) CCRK phosphorylates GSK3ß deactivating it, which leads to both activation of β-catenin and inhibition of TSC2 by preventing its phosphorylation by GSK3ß. Figure created in BioRender.
